Pathway figure: Human disease genetics implicates EP4-SIK2-CRTC3-CREB pathway in the regulation of IL-10 levels and IBD susceptibility
Paper: Salt inducible kinases: physiology, regulation by cAMP, and therapeutic potential. Marc N. Wein, et al. Trends Endocrinol Metab. 2018 Oct;29(10):723-735. PMC6151151, F1
Possible Homo sapiens genes, matched automatically to the figure's text: CREB3L3, CREB3L2, PRKAR1B, ATF2, CREM, CREB3L4, ATF1, PRKAR1A, CREB3L1, CREB5, CREB3, CREB1, IL10RA, PRKACA, PRKACB, PRKACG, CRTC3, PTGER4, IL10, PRKAR2A, PRKAR2B, YWHAQ

Caption: Human disease genetics implicates EP4-SIK2-CRTC3-CREB pathway in the regulation of IL-10 levels and IBD susceptibility. PGE2signaling, through PKA, leads to SIK inhibition and therefore reduced phosphorylation of the SIK substrate CRTC3. Un-phosphorylated CRTC3 translocates to the nucleus where it drives IL-10 expression. Small molecule SIK inhibitors such as HG-9-91-01 show PGE2-like effects and boost IL-10 production.
